Pathway figure: Transfer of the acetoclastic metabolic pathway to Methanosarcinaceae
Paper: Horizontal gene transfer from extinct and extant lineages: biological innovation and the coral of life. Gregory P. Fournier, et al. Philos Trans R Soc Lond B Biol Sci. 2009 Aug 12;364(1527):2229-2239. PMC2873001, F2

Caption: Transfer of the acetoclastic metabolic pathway to Methanosarcinaceae. Bold arrows indicate path of reduced single-carbon unit through the methanogenic/acetogenic pathways. Cofactors and phosphate substrate identical to those in Methanosarcinaceae are omitted from the cellulolytic Clostridia pathway for clarity. Multiple letters in the enzymatic descriptions indicate enzymatic complexes made of multiple subunits.
